Schematic illustrating mechanism for expression and function of regulatory genes for development of the oviduct and for development of epithelial-derived ovarian cancer
Discovery of Prognostic Factors for Diagnosis and Treatment of Epithelial-Derived Ovarian Cancer from Laying Hens. Whasun Lim, et al. J Cancer Prev. 2013 Sep;18(3):209-220. PMC4189469, Fig. 1

Schematic illustrating mechanism for expression and function of regulatory genes for development of the oviduct and for development of epithelial-derived ovarian cancer. Carcinogens, DNA damage, estrogen and ultra-violet light (UV) likely activate estrogenand MAPK cascade signaling pathway that regulate cell proliferation and differentiation, cell cycle progression and apoptosis in EOC through stimulation of expression of SERPINB3, SERPINB11, GAL11, SPP1 and A2M genes. Legend: RAS, synaptic Ras-GTPase-activating protein; RAF, mitogen-activated protein kinase (MAPK) kinase kinase; MEK, MAPK kinase; ERK1/2, extracellular signal-regulated kinase; ER, estrogen receptor; TF, transcription factor.

Text mining of the figure suggests these Homo sapiens genes: SERPINB3, SERPINB11, SPP1, A2M, TF
